Causal activity model. Organism: Mus musculus.

1. activity of Ankrd11 [mutant phenotype: PMID 38951500]
   occurs in: outflow tract [PMID 38951500]
   is causally upstream of or within tissue remodeling [mutant phenotype: PMID 38951500]
2. activity of Ankrd11 [mutant phenotype: PMID 38951500]
   occurs in: embryo [PMID 38951500]
   is causally upstream of or within heart development [mutant phenotype: PMID 38951500]
3. activity of Ankrd11 [mutant phenotype: PMID 38951500]
   occurs in: neural crest cell [PMID 38951500]
   is causally upstream of or within gene expression [mutant phenotype: PMID 38951500]
4. activity of Ankrd11 [mutant phenotype: PMID 38951500]
   is causally upstream of or within cardiac neural crest cell differentiation involved in heart development [mutant phenotype: PMID 38951500]
5. activity of Ankrd11 [mutant phenotype: PMID 38951500]
   is causally upstream of or within outflow tract morphogenesis [mutant phenotype: PMID 38951500]
6. activity of Ankrd11 [mutant phenotype: PMID 38951500]
   is causally upstream of or within heart contraction [mutant phenotype: PMID 38951500]
7. activity of Ankrd11 [mutant phenotype: PMID 38951500]
   is causally upstream of or within neural crest cell migration [mutant phenotype: PMID 38951500]
8. activity of Ankrd11 [mutant phenotype: PMID 38951500]
   is causally upstream of or within signal transduction [mutant phenotype: PMID 38951500]

Gene products: Ankrd11

Model: Ankrd11 mouse PMID:38951500